linalool
Electrophorus electricus, Comparative Toxicogenomics Database, MeSH C018584

Linalool results in increased activity of protein:
- ACHE (PMID 25636489)
